GLS: innate immunity interactions
Curated in InnateDB. Organism: Homo sapiens.

STAT1 interacts with GLS (physical association; GLS dna). chromatin immunoprecipitation assay, monocyte, peripheral blood, PMID 22479354